ASB12 (ankyrin repeat and SOCS box containing 12)
Signalling relations curated in SPIKE. Organism: Homo sapiens.

Interacts with: CUL5 (IP) [PMID 16325183]; RNF7 (IP) [PMID 16325183]